Pathway figure: Chemical structure of albomycin D2 and its proposed biosynthetic pathway
Paper: Characterization of C3’ Epimerization of the Thioheptose Core in the Biosynthesis of Albomycin δ2 Catalyzed by the Radical S-Adenosylmethionine Enzyme AbmJ. Houyuan Zhao, et al. ACS Catal. 2025 Nov 07;15(21). PMC12830037, F1

Caption: Chemical structure of albomycin δ2 and its proposed biosynthetic pathway. CDP: cytidine diphosphate, SAM: S-adenosyl-l-methionine, PLP: pyridoxal 5′-phosphate, [Fe4S4]: iron–sulfur clusters in AbmJ, CAT: catalytic cluster, AUX: auxiliary cluster
